moxidectin
Caenorhabditis elegans, Comparative Toxicogenomics Database, MeSH C027837

Moxidectin results in increased expression of mRNA:
- cyp-14A2, cyp-14A5, cyp-35A1, haf-4, haf-9, mrp-3, mrp-6, pgp-1, pgp-11, pgp-12, pgp-14, pgp-2, pgp-3, pgp-5, pgp-6, pgp-8, pgp-9, pmp-4, pmp-5 (PMID 27246778)

Effects on cell and tissue processes:
- [Verapamil results in increased response to xenobiotic stimulus] which results in increased susceptibility to moxidectin (PMID 27246778)
